An enzyme

Reactions in KEGG:
  UDP-alpha-D-galactofuranose + beta-D-Galactofuranoside <=> UDP + beta-D-Galf-(1->5)-beta-D-galactofuranoside (R13372)

Name of this enzyme: beta-galactofuranoside beta-1,5-galactofuranosyltransferase
EC 2.4.1.398
Also called: gfsA (gene name); O-glycan beta-1,5-galactofuranosyltransferase

Orthologs:
  beta-galactofuranoside beta-1,5-galactofuranosyltransferase (GFSA, GFSB, K27841)
